Reaction: Unknown (MNXM1104963) + NADP(+) (MNXM5) = 2-Keto-D-allose (MNXM165955) + NADPH (MNXM738702)
Not balanced or not checked.
Compounds:
- Unknown (MNXM1104963; sabiorkM:7)
- NADP(+) (MNXM5; chebi:58349), C21H25N7O17P3, charge -3, SMILES NC(=O)C1=CC=C[N+]([C@@H]2O[C@H](COP(=O)([O-])OP(=O)([O-])OC[C@H]3O[C@@H](N4C=NC5=C4N=CN=C5N)[C@H](OP(=O)([O-])[O-])[C@@H]3O)[C@@H](O)[C@H]2O)=C1
- 2-Keto-D-allose (MNXM165955; sabiorkM:25847)
- NADPH (MNXM738702; chebi:57783), C21H26N7O17P3, charge -4, SMILES NC(=O)C1=CN([C@@H]2O[C@H](COP(=O)([O-])OP(=O)([O-])OC[C@H]3O[C@@H](N4C=NC5=C4N=CN=C5N)[C@H](OP(=O)([O-])[O-])[C@@H]3O)[C@@H](O)[C@H]2O)C=CC1

The same reaction in each source database:
- SABIO-RK: H+ + NADPH + 2-Keto-D-allose = Unknown + NADP+

Names: aldose reductase
EC numbers: 1.1.1.21 (aldose reductase)
Source identifiers: SABIO-RK 10821
MetaNetX MNXR130073
